Propamidine
KEGG drug group DG00424

Members
* D07205  Propamidine (INN)
* D08436  Propamidine isetionate

Comment
* ATC code: D08AC03 S01AX15
